Pathway figure: PHF6 recruits BPTF to promote HIF-dependent pathway and progression in YAP-high breast cancer
Paper: PHF6 recruits BPTF to promote HIF-dependent pathway and progression in YAP-high breast cancer. Sheng Gao, et al. J Transl Med. 2023;21:220. PMC10040131, F7
Candidate Homo sapiens genes, from OCR of the figure and alias matching: PHF6, BPTF, VEGFA, LOX, ANGPTL4, AGR2, AQP1
Candidate Mus musculus genes, from OCR of the figure and alias matching: Phf6, Bptf, Vegfa, Lox, Angptl4, Agr2, Aqp1

Caption: The graphical illustration of YAP/PHF6/HIF axis in amplifying HIF signaling under hypoxia that promotes tumour growth and distal metastasis of Bca
